Reaction: (9Z)-octadecenoate (MNXM1364393) + 1,2-Diacyl-sn-glycerol (1-hexadecanoyl,2-(9Z)-octadecenoyl, 16:0/18:1(9Z)) (MNXM145574) = Triacylglycerol (16:0/18:1(9Z)/18:1(9Z)) (MNXM728555) + H2O (WATER)
Not balanced or not checked.
Compounds:
- (9Z)-octadecenoate (MNXM1364393; chebi:30823), C18H33O2, charge -1, SMILES CCCCCCCC/C=C\CCCCCCCC(=O)[O-]
- 1,2-Diacyl-sn-glycerol (1-hexadecanoyl,2-(9Z)-octadecenoyl, 16:0/18:1(9Z)) (MNXM145574; biggM:12dgr1601819Z)
- Triacylglycerol (16:0/18:1(9Z)/18:1(9Z)) (MNXM728555; biggM:tag1601819Z1819Z)
- H2O (WATER; mnx:WATER), H2O, charge 0, SMILES [H]O[H]

The same reaction in each source database:
- BiGG: H+ + 1,2-Diacyl-sn-glycerol (1-hexadecanoyl,2-(9Z)-octadecenoyl, 16:0/18:1(9Z)) + Octadecenoate (18:1(9Z)) = H2O H2O + Triacylglycerol (16:0/18:1(9Z)/18:1(9Z))

Names: Triacylglycerol acylhydrolase (16:0/18:1(9Z)/18:1(9Z))

Source identifiers: BiGG TAGAH1601819Z1819Z
MetaNetX MNXR104674
